Cwh43: innate immunity interactions
Curated in InnateDB. Organism: Mus musculus.

- Stat4 interacts with Cwh43 (transcriptional regulation; Cwh43 dna). chromatin immunoprecipitation array, CD4-positive helper T cell, PMID 19710469